Caption: Revised pathway for STX biosynthesis and the putative functions of sxt genes (see text for description).
Paper: Biosynthetic Intermediate Analysis and Functional Homology Reveal a Saxitoxin Gene Cluster in Cyanobacteria . Ralf Kellmann, et al. Appl Environ Microbiol. 2008 Jul;74(13):4044-4053. PMC2446512, F3
Pathway figure: Revised pathway for STX biosynthesis and the putative functions of sxt genes (see text for description)
